Oxidative phosphorylation in Glycine max (Soybean) (Glycine hispida)

Class: Energy metabolism

Member: Cytochrome c oxidase subunit 1, gene COX1, UniProt P07506, EC 7.1.1.9
  4 Fe(II)-[cytochrome c] + O2 + 8 H(+)(in) => 4 Fe(III)-[cytochrome c] + 2 H2O + 4 H(+)(out) [RHEA:11436]
  Cofactors: heme, Cu cation
  Location: Mitochondrion inner membrane; Multi-pass membrane protein
  Function: Component of the cytochrome c oxidase, the last enzyme in the mitochondrial electron transport chain which drives oxidative phosphorylation. The respiratory chain contains 3 multisubunit complexes succinate dehydrogenase (complex II, CII), ubiquinol-cytochrome c oxidoreductase (cytochrome b-c1 complex, complex III, CIII) and cytochrome c oxidase (complex IV, CIV), that cooperate to transfer electrons derived from NADH and succinate to molecular oxygen, creating an electrochemical gradient over the inner membrane that drives transmembrane transport and the ATP synthase. Cytochrome c oxidase is the component of the respiratory chain that catalyzes the reduction of oxygen to water. Electrons originating from reduced cytochrome c in the intermembrane space (IMS) are transferred via the dinuclear copper A center (CU(A)) of subunit 2 and heme A of subunit 1 to the active site in subunit 1, a binuclear center (BNC) formed by heme A3 and copper B (CU(B)). The BNC reduces molecular oxygen to 2 water molecules using 4 electrons from cytochrome c in the IMS and 4 protons from the mitochondrial matrix.
  Evidence for the pathway: by similarity
